PITX1: innate immunity interactions
Curated in InnateDB. Organism: Homo sapiens.

E2F1 interacts with PITX1 (physical association; PITX1 dna). chromatin immunoprecipitation assay, chondrocyte cell line, PMID 27802335
IRF7 interacts with PITX1 (physical association; IRF7 dna). anti bait coimmunoprecipitation, epithelial cell, cervical cancer cell line, PMID 12242290